HTR3B: pathway-derived functional interactions
Reactome functional interaction network. Organism: Homo sapiens.

HTR3B is functionally linked, without direction, to [same complex] HTR3A.